SynGO synapse annotation of Ephb2
GO-CAM causal activity model. Organism: Mus musculus.
Rationale: EphB2 shows weak interaction with PSD fraction (Fig.2). EphB2 is predominantly present in the plasma membrane of dendritic spine shafts in hippocampus (Fig.4/5/6) and thalamus (Fig.7/8). The data point justifies term "integral component of postsynaptic membrane (GO:0099055). Experimental description: The electron microscopic analysis was carried out on brain tissue from one EphA4 KO (EphA4-/-), one wild-type littermate (EphA4+/+) (Dottori et al. 1998) and 4 C57BL/6 adult male mice.

Annotated activities:
1. activity of Ephb2 [cell fractionation, electron microscopy, immunodetection assay, qualitative western immunoblotting: PMID 18410519]
   occurs in: postsynaptic membrane (part of glutamatergic synapse (part of neocortex)) [PMID 18410519]

2. activity of Ephb2 [cell fractionation, electron microscopy, immunodetection assay, qualitative western immunoblotting: PMID 18410519]
   occurs in: postsynaptic membrane (part of glutamatergic synapse (part of hippocampal formation)) [PMID 18410519]

3. activity of Ephb2 [cell fractionation, electron microscopy, immunodetection assay, qualitative western immunoblotting: PMID 18410519]
   occurs in: postsynaptic membrane (part of dorsal plus ventral thalamus) [PMID 18410519]

Gene products: Ephb2